EC 2.7.7.107: (2-aminoethyl)phosphonate cytidylyltransferase (BRENDA)
KEGG pathways: Phosphonate and phosphinate metabolism
MetaCyc pathways: cell-surface glycoconjugate-linked phosphonate biosynthesis

Protein:
- Lancefieldella rimae, Lancefieldella rimae ATCC 49626, Treponema denticola, Treponema denticola ATCC 35405 [Rice 2019]

Substrates and products:
- enzyme displays more than 400fold specificity for (2-aminoethyl)phosphonate over choline phosphate, substrate of EC 2.7.7.15; Lancefieldella rimae, Lancefieldella rimae ATCC 49626 [Rice 2019]
- CTP + (2-aminoethyl)phosphonate -> diphosphate + CMP-(2-aminoethyl)phosphonate; Treponema denticola, Lancefieldella rimae, Lancefieldella rimae ATCC 49626, Treponema denticola ATCC 35405 [Rice 2019]

Metals and ions:
- Mg2+ (presence of two adjacent magnesium ions in the PntC active site); Treponema denticola [Rice 2019]

KM:
- 0.012 mM for (2-aminoethyl)phosphonate (pH 7.8, temperature not specified in the publication); Lancefieldella rimae [Rice 2019]
- 0.016 mM for (2-aminoethyl)phosphonate (pH 7.8, temperature not specified in the publication); Treponema denticola [Rice 2019]

kcat:
- 1.05 s-1 for (2-aminoethyl)phosphonate (pH 7.8, temperature not specified in the publication); Treponema denticola [Rice 2019]
- 3.7 s-1 for (2-aminoethyl)phosphonate (pH 7.8, temperature not specified in the publication); Lancefieldella rimae [Rice 2019]

kcat/KM:
- 320 mM-1 s-1 for (2-aminoethyl)phosphonate (pH 7.8, temperature not specified in the publication); Lancefieldella rimae [Rice 2019]
- 68 mM-1 s-1 for (2-aminoethyl)phosphonate (pH 7.8, temperature not specified in the publication); Treponema denticola [Rice 2019]

Function:
- physiological function (enzyme activates (2-aminoethyl)phosphonate for incorporation into cell wall phosphonoglycans and phosphonolipids); Treponema denticola, Lancefieldella rimae [Rice 2019]

Variants:
- K153A (less than 10% of wild-type activity); Treponema denticola [Rice 2019]
- K25A (less than 10% of wild-type activity); Treponema denticola [Rice 2019]
- R15A (less than 10% of wild-type activity); Treponema denticola [Rice 2019]

Crystal structure:
- PntC structural analyses reveal steric discrimination against phosphocholine, substrate of EC 2.7.7.15; Lancefieldella rimae [Rice 2019]
- structures determined in apo form and in the presence of CTP and (2-aminoethyl)phosphonate reveal steric discrimination against phosphocholine, substrate of EC 2.7.7.15. Water, residues Glu196 and Glu104 are positioned to interact with the primary amine of (2-aminoethyl)phosphonate via hydrogen bonds; Treponema denticola [Rice 2019]

Names used:
- pntC; Treponema denticola, Lancefieldella rimae [Rice 2019]

References:
[Rice 2019] Rice, K.; Batul, K.; Whiteside, J.; Kelso, J.; Papinski, M.; Schmidt, E.; Pratasouskaya, A.; Wang, D.; Sullivan, R.; Bartlett, C.; Weadge, J.; Van der Kamp, M.; Moreno-Hagelsieb, G.; Suits, M.; Horsman, G. The predominance of nucleotidyl activation in bacterial phosphonate biosynthesis (2019), Nat. Commun., 10, 3698 .